Pcdhb19
Organism: Mus musculus

Receptors in cell-cell communication lists:
- Pcdhb19: listed by CellChatDB v2, ConnectomeDB2025; PCDH signalling; cell-cell contact; PMID 35253643, 32694982, 25171406
- Pcdhb21: listed by CellChatDB v2; PCDH signalling; cell-cell contact; PMID 35253643, 32694982